4-Chloroaniline + Oxygen + 2 H+ <=> 4-Chlorocatechol + Ammonia
KEGG reaction R07793

Equation
4-Chloroaniline + Oxygen + 2 H+ <=> 4-Chlorocatechol + Ammonia

Compounds
- Oxygen (C00007, O2)
- Ammonia (C00014, NH3)
- H+ (C00080, H)
- 4-Chlorocatechol (C02375, C6H5ClO2)
- 4-Chloroaniline (C14450, C6H6ClN)

Substrate-product pairs
- 4-Chlorocatechol / 4-Chloroaniline (RC01316)

Pathways
- Chlorocyclohexane and chlorobenzene degradation (map00361)
- Microbial metabolism in diverse environments (map01120)

Enzymes
- (EC 1.14.-.-)

Comment
- aniline oxygenase
